EC 3.1.1.22: hydroxybutyrate-dimer hydrolase

Class: Hydrolases (EC 3.-.-.-) > Acting on ester bonds (EC 3.1.-.-) > Carboxylic ester hydrolases (EC 3.1.1.-)
Reaction catalysed:
- (3R)-hydroxybutanoate dimer + H2O = 2 (R)-3-hydroxybutanoate + H(+)
Rhea reactions: (3R)-hydroxybutanoate dimer + H2O = 2 (R)-3-hydroxybutanoate + H(+) (RHEA:10172)
Pathways recorded on its proteins:
- Lipid metabolism; butanoate metabolism (27)

Swiss-Prot proteins (27 in 26 organisms):
- Albidiferax ferrireducens (strain ATCC BAA-621 / DSM 15236 / T118) (Rhodoferax ferrireducens): Rfer_3022 (Q21U20)
- Azoarcus olearius: azo3634 (A1KBP4)
- Burkholderia ambifaria (strain ATCC BAA-244 / DSM 16087 / CCUG 44356 / LMG 19182 / AMMD) (Burkholderia cepacia (strain AMMD)): Bamb_0719 (Q0BHU5)
- Burkholderia cenocepacia (strain HI2424): Bcen2424_0840 (A0K516)
- Burkholderia lata (strain ATCC 17760 / DSM 23089 / LMG 22485 / NCIMB 9086 / R18194 / 383): Bcep18194_A3932 (Q39J35)
- Burkholderia mallei (strain ATCC 23344): BMA2028 (Q62I60)
- Burkholderia mallei (strain NCTC 10229): BMA10229_A2720 (A2S9Q3)
- Burkholderia mallei (strain NCTC 10247): BMA10247_1890 (A3MME1)
- Burkholderia mallei (strain SAVP1): BMASAVP1_A0886 (A1V1X3)
- Burkholderia orbicola (strain AU 1054): Bcen_0357 (Q1BYN6)
- Burkholderia pseudomallei (strain 1106a): BURPS1106A_3184 (A3NYK1)
- Burkholderia pseudomallei (strain 1710b): BURPS1710b_3200 (Q3JPD1)
- Burkholderia pseudomallei (strain 668): BURPS668_3147 (A3NCT8)
- Burkholderia pseudomallei (strain K96243): BPSL2716 (Q63RF6)
- Burkholderia thailandensis (strain ATCC 700388 / DSM 13276 / CCUG 48851 / CIP 106301 / E264): BTH_I1420 (Q2SYN3)
- Burkholderia vietnamiensis (strain G4 / LMG 22486) (Burkholderia cepacia (strain R1808)): Bcep1808_0779 (A4JBY8)
- Cupriavidus metallidurans (strain ATCC 43123 / DSM 2839 / NBRC 102507 / CH34) (Ralstonia metallidurans): Rmet_1960 (Q1LLY7)
- Cupriavidus necator (strain ATCC 17699 / DSM 428 / KCTC 22496 / NCIMB 10442 / H16 / Stanier 337) (Ralstonia eutropha): phaZ2 (Q0K9H3)
- Cupriavidus pinatubonensis (strain JMP 134 / LMG 1197) (Cupriavidus necator (strain JMP 134)): Reut_A1981 (Q46ZT8)
- Marinobacter nauticus (strain ATCC 700491 / DSM 11845 / VT8) (Marinobacter aquaeolei): Maqu_0083 (A1TWS1)
- Paraburkholderia xenovorans (strain LB400): Bxeno_B0795 (Q13Q76)
- Paracidovorax citrulli (strain AAC00-1) (Acidovorax citrulli): Aave_3005 (A1TRI4)
- Polaromonas naphthalenivorans (strain CJ2): Pnap_3987 (A1VUF3)
- Polaromonas sp. (strain JS666 / ATCC BAA-500): Bpro_4732 (Q122D1)
- Ralstonia nicotianae (strain ATCC BAA-1114 / GMI1000) (Ralstonia solanacearum): RSc1334 (Q8XZR1)
- Ralstonia pickettii (Burkholderia pickettii): O05690, Q9X6X9
